Organism: Mus musculus
Assembly: Heterodimer

Components:
Max (Protein max, UniProt P28574), 1 copy
Mxd1 (Max dimerization protein 1, UniProt P50538), 1 copy

Evidence: biological system reconstruction evidence based on orthology evidence used in manual assertion (ECO:0005544)

Complex: Mad-Max transcriptional repressor complex
Complex Portal accession: CPX-105

Transcriptional repressor which recognizes an E box hexanucleotide DNA consensus sequence 5'-CACGTG-3' located within gene promoters. MXD family members contain a short conserved amino acid sequence, which directly interacts with the SIN3A (CPX-3443.CPX-3441) or SIN3B (CPX-3444) histone deacetylase co-repressor complexes which mediate gene silencing.

Properties: The C-terminal basic-helix-loop-helix-leucine zipper segment (bHLHZ region) is important for DNA binding. Each component of the complex interacts with half recognition site. The C-termini of the leucine zipper reagions is responsible for heterodimerization.

Gene Ontology: negative regulation of transcription by RNA polymerase II (GO:0000122); RNA polymerase II core promoter proximal region sequence-specific DNA binding (GO:0000978); Mad-Max complex (GO:0070443); DNA-binding transcription repressor activity, RNA polymerase II-specific (GO:0001227)